Amyloid protein precursor structure and metabolism
Potential Contribution of Exosomes to the Prion-Like Propagation of Lesions in Alzheimer’s Disease. Valérie Vingtdeux, et al. Front Physiol. 2012;3:229. PMC3389776, F1

Amyloid protein precursor structure and metabolism. Schematic representation of APP processing by α-, β-, and γ-secretases. APP processing by secretase activities is divided into the non-amyloidogenic pathway on the left and the amyloidogenic pathway on the right. α- and β-secretase activities cleave APP in its extracellular domain to release respectively a soluble fragment sAPPα or sAPPβ in the extracellular space and generate carboxy-terminal fragments CTFα or CTFβ. These CTFs can subsequently be processed by γ-secretase complex to generate AICD and Aβ. The γ-secretase complex is composed of presenilin, nicastrin (NCT), γ-secretase activating protein (GSAP), pen-2, and aph-1.
